Transcription Termination
Signalling relations curated in SPIKE. Organism: Homo sapiens.

- Upstream: CF II activates (+) Transcription Termination [West 2008, PMID 18086705]